SynGO synapse annotation of SLITRK1
Organism: Homo sapiens
Type: Gene Ontology causal activity model
Rationale: Slitrks interact with PTPRS. Knock-down of PTPRS reduces excitatory synapse formation. 19/2/2018 Pim - SLITRK1 is a known postsynaptic protein (see ticket #?????). It is shown to mediate cell-cell adhesion with PTPRS and PTPRD in a cell-adhesion assay (Fig.4A+B). SLITRK1 expressed in HEKcells is able to induce clustering of Glutamatergic and GABA ergic presynaptic (Synapsin1, VGLUT1, GAD67) but not postsynaptic (PSD-95) markers (Fig.4C+D). Overexpression (Fig.2) and KD (Fig.3) of SLITRK1 change the number of Glut (not GABA) synapses.. Experimental description: Methods Artificial synapse-formation assays, cell-adhesion assays, and cell surface labeling assays were performed with HEK293T cells as previously described (22, 30). (ref.) Primary rat hippocampal neurons were cultured from E18 embryos. Overexpressed proteins: - "pCDNA1-Slitrk3 encodes full-length mouse Slitrk3" - "pGW1-Slitrk3 encodes full-length human Slitrk3" - "pCMV5-Slitrk4 encodes full-length human Slitrk4" - "pCMV5-Slitrk5 encodes full-length Slitrk5" (species not mentioned) - "pCMV5-Slitrk1-monomeric Venus (mVenus) encodes full-length human Slitrk1" - "pCMV5-Slitrk2-mVenus encodes full-length human Slitrk2" - human PTP-δ-Ecto (NM_002839, aa 21-1174) (traced back to PMID:20139422) - human PTP-σ-Ecto (NM_130854, aa 30-1167) (traced back to PMID:20139422) - Selected human species based on the overexpressed PTPRS in the cell-aggregation assay.
Gene products: SLITRK1

Annotated activities:
1. activity of SLITRK1 [PMID 23345436]
   part of: regulation of presynapse assembly (occurs in GABA-ergic synapse (part of hippocampal formation)) [PMID 23345436]
2. activity of SLITRK1 [PMID 23345436]
   part of: regulation of presynapse assembly (occurs in glutamatergic synapse (part of hippocampal formation)) [PMID 23345436]